MNXR102890: PLA2 2 18 1 20 4

Reaction: (5Z,8Z,11Z,14Z)-eicosatetraenoate (MNXM1107770) + Lysophosphatidylcholine (homo sapiens, C18:1) (MNXM147137) = Pchol hs 18 1 20 4 (MNXM147584) + H2O (WATER)
Not balanced or not checked.
Compounds:
- (5Z,8Z,11Z,14Z)-eicosatetraenoate (MNXM1107770; chebi:32395), C20H31O2, charge -1, SMILES CCCCC/C=C\C/C=C\C/C=C\C/C=C\CCCC(=O)[O-]
- Lysophosphatidylcholine (homo sapiens, C18:1) (MNXM147137; biggM:lpchol_hs_18_1)
- Pchol hs 18 1 20 4 (MNXM147584; biggM:pchol_hs_18_1_20_4)
- H2O (WATER; mnx:WATER), H2O, charge 0, SMILES [H]O[H]

The same reaction in each source database:
- BiGG PLA2_2_18_1_20_4 (PLA2 2 18 1 20 4): H+ + Arachidonic acid + Lysophosphatidylcholine (homo sapiens, C18:1) = H2O H2O + Pchol hs 18 1 20 4[c]
